PYROXD1 (pyridine nucleotide-disulphide oxidoreductase domain 1)
Signalling relations curated in SPIKE. Organism: Homo sapiens.

- Interacts with: UPRT (Y2H) [PMID 16189514]